Ca-dependent events

Organism: Homo sapiens
Source: Reactome R-HSA-111996

Calcium, as the ion Ca2+, is essential in many biological processes. The majority of Ca2+ in many organisms is bound to phosphates which form skeletal structures and also buffer Ca2+ levels in extracellular fluids (typically 1 millimolar). Intracellular free Ca2+, by contrast, is 10,000 times lower than the outside of the cell (typically 10 micromolar). This concentration gradient is used to import Ca2+ into cells where it acts as a second messenger.
Evidence (PubMed): 11162741, 18083096, 17697045, 16076488

Part of: PLC beta mediated events
Sub-pathways:
- phospho-PLA2 pathway
- CaM pathway

Members (sub-pathways included) (37): ADCY1, ADCY2, ADCY3, ADCY4, ADCY5, ADCY6, ADCY7, ADCY8, ADCY9, CALM1, CAMK2A, CAMK2B, CAMK2D, CAMK2G, CAMK4, CAMKK1, CAMKK2, CREB1, GRK2, KPNA2, MAPK1, NBEA, PDE1A, PDE1B, PDE1C, PLA2G4A, PRKACA, PRKACB, PRKACG, PRKAR1A, PRKAR1B, PRKAR2A, PRKAR2B, PRKCA, PRKCD, PRKCG, PRKX